Compound: Aliphatic alcohol
KEGG compound C02525

Properties
Formula: HOR

Cross-references
PubChem: 5533
ChEBI: 2571
